Pathway figure: Simplified schematic of heroin conjugate immunological pathway and mechanism of action
Paper: Development of a Clinically Viable Heroin Vaccine. Paul T. Bremer, et al. J Am Chem Soc. ;139(25):8601-8611. PMC5612493, F2
Automatic matches of the figure's words to Mus musculus gene names (unchecked): 106821731, Nlrp3, Tlr9

Caption: Simplified schematic of heroin conjugate immunological pathway and mechanism of action. Upon vaccination, the conjugate is taken up by dendritic cells (DCs), processed and displayed on the major histocompatibility complex class II (MHCII) as a haptenated peptide for activation of helper T-cells (Th-cells) via the T-cell receptor (TCR). B-cells which have encountered the conjugate via their B-cell receptors (BCR) are stimulated by activated Th-cells. Adjuvants alum and CpG ODN enhance the vaccine response through NLRP3 inflammasome and TLR9 signaling, respectively. Memory B-cells and plasma cells produce high affinity anti-6AM IgG antibodies which bind to an administered heroin dose (metabolized to 6AM) in the periphery, thus mitigating drug effects in the brain.
